Organism: Homo sapiens
EC: 2.4.1.41
Location: Golgi apparatus membrane; Single-pass type II membrane protein
General function: Involved in polypeptide N-acetylgalactosaminyltransfera
Specific function: May catalyze the initial reaction in O-linked oligosaccharide biosynthesis, the transfer of an N-acetyl-D-galactosamine residue to a serine or threonine residue on the protein receptor (By similarity).
Domains: Glycos_transf_2 (PF00535), Ricin_B_lectin (PF00652)

Reactions
UDP-N-acetyl-alpha-D-galactosamine + polypeptide = Uridine 5'-diphosphate + N-acetyl-alpha-D-galactosaminyl-polypeptide (experimental data)
UDP-N-acetyl-D-galactosamine + Protein serine = UDP+Tn antigen (experimental data; R05907)

Associated metabolites
Calcium; Manganese; Uridine diphosphate-N-acetylgalactosamine; UDP-N-acetyl-alpha-D-galactosamine; Uridine 5'-diphosphate

Pathways
Mucin type O-glycan biosynthesis (map00512); protein glycosylation

Gene Ontology
Biological process: protein glycosylation
Cellular component: integral to membrane; Golgi membrane
Molecular function: polypeptide N-acetylgalactosaminyltransferase activity

References
PMID 15489334, PMID 17974005, PMID 12073013

Protein: Putative polypeptide N-acetylgalactosaminyltransferase-like protein 3 (gene WBSCR17, UniProt Q6IS24, HMDBP01001, locus 7q11.23); also called GalNAc-T-like protein 3, Polypeptide GalNAc transferase-like protein 3, Protein-UDP acetylgalactosaminyltransferase-like protein 3, UDP-GalNAc:polypeptide N-acetylgalactosaminyltransferase-like protein 3, Williams-Beuren syndrome chromosomal region 17 protein, pp-GaNTase-like protein 3